Increased, secretion of proinflammatory mediators
Key event 1496, AOP-Wiki

Level of organisation: Cellular
Cell type: eukaryotic cell
Component: process cytokine production involved in inflammatory response (GO:0002534), object Cytokine (FMA:84050), action increased
Component: process chemokine secretion (GO:0090195), object Chemokine (FMA:241981), action increased
Component: process complement activation (GO:0006956), action increased
Component: object Interleukin (FMA:86578), action increased
Upstream events: Covalent Binding, Protein; Substance interaction with the lung resident cell membrane components; Increased activation, Nuclear factor kappa B (NF-kB); Toll Like Receptor (TLR) Dysregulation; Fibrinolysis, decreased; Bradykinin system, hyperactivated; Frustrated phagocytosis; Increased, recruitment of inflammatory cells; Increase, Cell death
Downstream events: Activation, Dendritic Cells; Increased, recruitment of inflammatory cells; Transcription of genes encoding acute phase proteins, Increased; Systemic acute phase response; Increase, Collagen accumulation; Increased inflammatory immune responses
Taxa (evidence): mouse (high), rats (high), human (high)
Life stages: Adults (high)
Sex: Male (high), Female (high)

Part of:
- Covalent Binding, Protein, leading to Increase, Allergic Respiratory Hypersensitivity Response (AOP 39, as key event)
- Substance interaction with the pulmonary resident cell membrane components leading to pulmonary fibrosis (AOP 173, as key event)
- Substance interaction with lung resident cell membrane components leading to atherosclerosis via acute phase response (AOP 237, as key event)
- Binding to ACE2 leading to lung fibrosis (AOP 319, as key event)
- Binding of SARS-CoV-2 to ACE2 receptor leading to acute respiratory distress associated mortality (AOP 320, as key event)
- Dysregulated prolonged Toll Like Receptor 9 (TLR9) activation leading to Multi Organ Failure involving Acute Respiratory Distress Syndrome (ARDS) (AOP 377, as key event)
- Angiotensin II type 1 receptor (AT1R) agonism leading to lung fibrosis (AOP 382, as key event)
- Decreased fibrinolysis and activated bradykinin system leading to hyperinflammation (AOP 392, as key event)
- Frustrated phagocytosis leads to malignant mesothelioma (AOP 409, as key event)
- Interaction with lung resident cell membrane components leads to lung cancer (AOP 451, as key event)
- Binding of SARS-CoV-2 to ACE2 leads to hyperinflammation (via cell death) (AOP 468, as key event)

How it works:
Pro-inflammatory mediators are the chemical and biological molecules that initiate and regulate inflammatory reactions. Pro-inflammatory mediators are secreted following exposure to an inflammogen in a gender/sex or developmental stage independent manner. They are secreted during inflammation in all species. Different types of pro-inflammatory mediators are secreted during innate or adaptive immune responses across various species (Mestas and Hughes, 2004). Cell-derived pro-inflammatory mediators include cytokines, chemokines, and growth factors. Blood derived pro-inflammatory mediators include vasoactive amines, complement activation products and others. These modulators can be grouped based on the cell type that secrete them, their cellular localisation and also based on the type of immune response they trigger. For example, members of the interleukin (IL) family including IL-2, IL-4, IL-7, IL-9, IL-15, IL-21, IL-3, IL-5 and Granulocyte-macrophage colony stimulating factor (GM-CSF) are involved in the adaptive immune responses. The pro-inflammatory cytokines include IL-1 family (IL-1α , IL-1β, IL-1Rα, IL-18, IL-36α, IL-36β, IL-36γ, IL-36Rα, IL-37), IL-6 family, Tumor necrosis factor (TNF) family, IL-17, and Interferon gamma (IFN-γ) (Turner et al., 2014). While IL-4 and IL-5 are considered T helper (Th) cell type 2 response, IFN-γ is suggested to be Th1 type response.
Different types of pro-inflammatory mediators are secreted during innate or adaptive immune responses across various species (Mestas and Hughes, 2004). However, IL-1 family cytokines, IL-4, IL-5, IL-6, TNF-α, IFN-γ are the commonly measured mediators in experimental animals and in humans. Similar gene expression patterns involving inflammation and matrix remodelling are observed in human patients of pulmonary fibrosis and mouse lungs exposed to bleomycin (Kaminski, 2002).
Literature evidence for its perturbation:
Several studies show increased proinflammatory mediators in rodent lungs and bronchoalveolar lavage fluid, and in cell culture supernatants following exposure to a variety of carbon nanotube (CNT) types and other materials. Poland et al., 2008 showed that long and thin CNTs (>5 µm) can elicit asbestos-like pathogenicity through the continual release of pro-inflammatory cytokines and reactive oxygen species. Exposure to crystalline silica induces release of inflammatory cytokines (TNF-α, IL-1, IL-6), transcription factors (Nuclear factor kappa B [NF-κB], Activator protein-1 [AP-1]) and kinase signalling pathways in mice that contain NF-κB luciferase reporter (Hubbard et al., 2002). Boyles et al., 2015 found that lung responses to long multi-walled carbon nanotubes (MWCNTs) included high expression levels of pro-inflammatory mediators Monocyte chemoattractant protein 1 (MCP-1), Transforming growth factor beta 1 (TGF-β1), and TNF-α (Boyles et al., 2015). Bleomycin administration in rodents induces lung inflammation and increased expression of pro-inflammatory mediators (Park et al., 2019). Inflammation induced by bleomycin, paraquat and CNTs is characterised by the altered expression of pro-inflammatory mediators. A large number of nanomaterials induce expression of cytokines and chemokines in lungs of rodents exposed via inhalation or pulmonary deposition (Halappanavar et al., 2011; Husain et al., 2015a; Voss et al., 2025; Bendtsen et al., 2020; McCarrick et al., 2025; Jackson et al., 2012; Rahman et al., 2017; Solorio-rodriguez et al., 2023; Saarimaki et al., 2025). Similarities are observed in gene programs involving pro-inflammatory event is observed in both humans and experimental mice (Zuo et al., 2002).

How it is measured or detected:
A prescribed or validated test method is not available in TSAR - Tracking System for Alternative methods towards Regulatory acceptance at https://tsar.jrc.ec.europa.eu/type-regulationstandard/oecd
The selection of pro-inflammatory mediators for investigation varies based on the expertise of the lab, cell types studied and the availability of the specific antibodies. Depending on the specific AO of interest, pro-inflammatory cytokines, for which human reference values are avaiable can be priortised for measuerment in experiments (Rodel et al., 2023).
Some routinely used methods from the literature include:
Real-time reverse transcription-polymerase chain reaction (qRT-PCR) – will measure the abundance of cytokine mRNA in a given sample. The method involves three steps: conversion of RNA into cDNA by reverse transcription method, amplification of cDNA using the PCR, and the real-time detection and quantification of amplified products (amplicons) (Nolan et al., 2006). Amplicons are detected using fluorescence, increase in which is directly proportional to the amplified PCR product. The number of cycles required per sample to reach a certain threshold of fluorescence (set by the user – usually set in the linear phase of the amplification, and the observed difference in samples to cross the set threshold reflects the initial amount available for amplification) is used to quantify the relative amount in the samples. The amplified products are detected by the DNA intercalating minor groove-binding fluorophore SYBR green, which produces a signal when incorporated into double-stranded amplicons. Since the cDNA is single stranded, the dye does not bind enhancing the specificity of the results. There are other methods such as nested fluorescent probes for detection, but SYBR green is widely used. RT-PCR primers specific to several pro-inflammatory mediators in several species including mouse, rat and humans, are readily available commercially.
Enzyme-linked immunosorbent assays (ELISA) – permit quantitative measurement of antigens in biological samples. The method is the same as described for the MIE in AOP173. Both ELISA and qRT-PCR assays are used in vivo and are readily applicable to in vitro cell culture models, where cell culture supernatants or whole cell homogenates are used for ELISA or mRNA assays. Both assays are straight forward, quantitative and require relatively a small amount of input sample.
In addition to assaying single protein or gene at a time, cytokine bead arrays or cytokine PCR arrays can also be used to detect a whole panel of inflammatory mediators in a multiplex method (Husain et al., 2015b). This method is quantitative and especially advantageous when the sample amount available for testing is scarce. Lastly, immunohistochemistry can be used to detect specific immune cell types producing the pro-inflammatory mediators and its downstream effectors in any given tissue (Costa et al., 2017). Immunohistochemistry results can be used as weight of evidence; however, the technique is not quantitative and depending on the specific antibodies used, the assay sensitivity may also become an issue (Amsen and De Visser, 2009).
Cell models - of varying complexity have been used to assess the expression of pro-inflammatory mediators. Two dimensional submerged monocultures of the main fibrotic effector cells – lung epithelial cells, macrophages, and fibroblasts – have routinely been used in vitro due to the large literature base, and ease of use, but do not adequately mimic the in vivo condition (Sharma et al., 2016; Sundarakrishnan et al., 2018). Recently, the EpiAlveolar in vitro lung model (containing epithelial cells, endothelial cells, and fibroblasts) was used to predict the fibrotic potential of MWCNTs, and researchers noted increases in the pro-inflammatory molecules TNF-α, IL-1β, and the pro-fibrotic TGF-β using ELISA (Barasova et al., 2020). A similar, but less complicated co-culture model of immortalized human alveolar epithelial cells and idiopathic pulmonary fibrosis patient derived fibroblasts was used to assess pro-fibrotic signalling, and noted enhanced secretion of Platelet derived growth factor (PDGF) and Basic fibroblast growth factor (bFGF), as well as evidence for epithelial to mesenchymal transition of epithelial cells in this system (Prasad et al., 2014). Models such as these better capitulate the in vivo pulmonary alveolar capillary, but have lower reproducibility as compared to traditional submerged mono-culture experiments.

Taxonomic applicability:
Human, mouse, rat
Cytokines are the common pro-inflammatory mediators secreted and are routinely measured following inflammogenic stimuli. Other mediators include growth hormones, acute phase response proteins, etc. Cytokines can be defined as a diverse group of signaling protein molecules. They are secreted by different cell types in different tissues and in all mammalian species, irrespective of gender, age or sex. A lot of literature is available to support cross species, gender and developmental stage application for this KE. The challenge is the specificity; most cytokines exhibit redundant functions and many are pleotropic. Similarities are observed in gene programs involving pro-inflammatory event is observed in both humans and experimental mice (Zuo et al., 2002). Several of pro-inflammatory cytokines routinely measured in laboratory experiments are also measured in humans, for which human reference values are available (Rodel et al., 2023). It is also important to note that under certain conditions, for example, in smokers or patients with respiratory infections or diseases, the levels of specific pro-inflammatory mediators may be altered. Nevertheless, the KE remains applicable in such situations.

References:
1. Amsen D, de Visser KE, Town T. Approaches to determine expression of inflammatory cytokines. Methods Mol Biol. 2009;511:107-42. doi: 10.1007/978-1-59745-447-6_5.
2. Barosova H, Maione AG, Septiadi D, Sharma M, Haeni L, Balog S, O'Connell O, Jackson GR, Brown D, Clippinger AJ, Hayden P, Petri-Fink A, Stone V, Rothen-Rutishauser B. Use of EpiAlveolar Lung Model to Predict Fibrotic Potential of Multiwalled Carbon Nanotubes. ACS Nano. 2020 Apr 28;14(4):3941-3956. doi: 10.1021/acsnano.9b06860.
3. Boyles MS, Young L, Brown DM, MacCalman L, Cowie H, Moisala A, Smail F, Smith PJ, Proudfoot L, Windle AH, Stone V. Multi-walled carbon nanotube induced frustrated phagocytosis, cytotoxicity and pro-inflammatory conditions in macrophages are length dependent and greater than that of asbestos. Toxicol In Vitro. 2015 Oct;29(7):1513-28. doi: 10.1016/j.tiv.2015.06.012.
4. Costa PM, Gosens I, Williams A, Farcal L, Pantano D, Brown DM, Stone V, Cassee FR, Halappanavar S, Fadeel B. Transcriptional profiling reveals gene expression changes associated with inflammation and cell proliferation following short-term inhalation exposure to copper oxide nanoparticles. J Appl Toxicol. 2018 Mar;38(3):385-397. doi: 10.1002/jat.3548.
5. Halappanavar S, Jackson P, Williams A, Jensen KA, Hougaard KS, Vogel U, Yauk CL, Wallin H. Pulmonary response to surface-coated nanotitanium dioxide particles includes induction of acute phase response genes, inflammatory cascades, and changes in microRNAs: a toxicogenomic study. Environ Mol Mutagen. 2011 Jul;52(6):425-39. doi: 10.1002/em.20639.
6. Hubbard AK, Timblin CR, Shukla A, Rincón M, Mossman BT. Activation of NF-kappaB-dependent gene expression by silica in lungs of luciferase reporter mice. Am J Physiol Lung Cell Mol Physiol. 2002 May;282(5):L968-75. doi: 10.1152/ajplung.00327.2001.
7. Husain M, Kyjovska ZO, Bourdon-Lacombe J, Saber AT, Jensen KA, Jacobsen NR, Williams A, Wallin H, Halappanavar S, Vogel U, Yauk CL. Carbon black nanoparticles induce biphasic gene expression changes associated with inflammatory responses in the lungs of C57BL/6 mice following a single intratracheal instillation. Toxicol Appl Pharmacol. 2015a Dec 15;289(3):573-88. doi: 10.1016/j.taap.2015.11.003.
8. Husain M, Wu D, Saber AT, Decan N, Jacobsen NR, Williams A, Yauk CL, Wallin H, Vogel U, Halappanavar S. Intratracheally instilled titanium dioxide nanoparticles translocate to heart and liver and activate complement cascade in the heart of C57BL/6 mice. Nanotoxicology. 2015b;9(8):1013-22. doi: 10.3109/17435390.2014.996192.
9. Kaminski N. Microarray analysis of idiopathic pulmonary fibrosis. Am J Respir Cell Mol Biol. 2003 Sep;29(3 Suppl):S32-6.
10. Mestas J, Hughes CC. Of mice and not men: differences between mouse and human immunology. J Immunol. 2004 Mar 1;172(5):2731-8. doi: 10.4049/jimmunol.172.5.2731.
11. Nolan T, Hands RE, Bustin SA. Quantification of mRNA using real-time RT-PCR. Nat Protoc. 2006;1(3):1559-82. doi: 10.1038/nprot.2006.236.
12. Park SJ, Im DS. Deficiency of Sphingosine-1-Phosphate Receptor 2 (S1P2) Attenuates Bleomycin-Induced Pulmonary Fibrosis. Biomol Ther (Seoul). 2019 May 1;27(3):318-326. doi: 10.4062/biomolther.2018.131.
13. Poland CA, Duffin R, Kinloch I, Maynard A, Wallace WA, Seaton A, Stone V, Brown S, Macnee W, Donaldson K. Carbon nanotubes introduced into the abdominal cavity of mice show asbestos-like pathogenicity in a pilot study. Nat Nanotechnol. 2008 Jul;3(7):423-8. doi: 10.1038/nnano.2008.111.
14. Prasad S, Hogaboam CM, Jarai G. Deficient repair response of IPF fibroblasts in a co-culture model of epithelial injury and repair. Fibrogenesis Tissue Repair. 2014 Apr 29;7:7. doi: 10.1186/1755-1536-7-7.
15. Sharma M, Nikota J, Halappanavar S, Castranova V, Rothen-Rutishauser B, Clippinger AJ. Predicting pulmonary fibrosis in humans after exposure to multi-walled carbon nanotubes (MWCNTs). Arch Toxicol. 2016 Jul;90(7):1605-22. doi: 10.1007/s00204-016-1742-7.
16. Sundarakrishnan A, Chen Y, Black LD, Aldridge BB, Kaplan DL. Engineered cell and tissue models of pulmonary fibrosis. Adv Drug Deliv Rev. 2018 Apr;129:78-94. doi: 10.1016/j.addr.2017.12.013.
17. Turner MD, Nedjai B, Hurst T, Pennington DJ. Cytokines and chemokines: At the crossroads of cell signalling and inflammatory disease. Biochim Biophys Acta. 2014 Nov;1843(11):2563-2582. doi: 10.1016/j.bbamcr.2014.05.014.
18. Zuo F, Kaminski N, Eugui E, Allard J, Yakhini Z, Ben-Dor A, Lollini L, Morris D, Kim Y, DeLustro B, Sheppard D, Pardo A, Selman M, Heller RA. Gene expression analysis reveals matrilysin as a key regulator of pulmonary fibrosis in mice and humans. Proc Natl Acad Sci U S A. 2002 Apr 30;99(9):6292-7. doi: 10.1073/pnas.092134099.
Additional references:
19. Bendtsen, K. M., Gren, L., Malmborg, V. B., Shukla, P. C., Tunér, M., Essig, Y. J., . . . Vogel, U. B. (2020). Particle characterization and toxicity in C57BL/6 mice following instillation of five different diesel exhaust particles designed to differ in physicochemical properties. Part Fibre Toxicol, 17(1), 38. doi:10.1186/s12989-020-00369-9.
20. Cosnier, F., Seidel, C., Valentino, S., Schmid, O., Bau, S., Vogel, U., . . . Gate, L. (2021). Retained particle surface area dose drives inflammation in rat lungs following acute, subacute, and subchronic inhalation of nanomaterials. Part Fibre Toxicol, 18(1), 29. doi:10.1186/s12989-021-00419-w.
21. Danielsen, P. H., Knudsen, K. B., Strancar, J., Umek, P., Koklic, T., Garvas, M., . . . Vogel, U. (2020). Effects of physicochemical properties of TiO(2) nanomaterials for pulmonary inflammation, acute phase response and alveolar proteinosis in intratracheally exposed mice. Toxicol Appl Pharmacol, 386, 114830. doi:10.1016/j.taap.2019.114830
22. Danielsen, P. H., Poulsen, S. S., Knudsen, K. B., Clausen, P. A., Jensen, K. A., Wallin, H., & Vogel, U. (2024). Physicochemical properties of 26 carbon nanotubes as predictors for pulmonary inflammation and acute phase response in mice following intratracheal lung exposure. Environ Toxicol Pharmacol, 107, 104413. doi:10.1016/j.etap.2024.104413.
23. Halappanavar, S., Saber, A. T., Decan, N., Jensen, K. A., Wu, D., Jacobsen, N. R., . . . Vogel, U. (2015). Transcriptional profiling identifies physicochemical properties of nanomaterials that are determinants of the in vivo pulmonary response. Environ Mol Mutagen, 56(2), 245-264. doi:10.1002/em.21936.
24. Jackson, P., Hougaard, K. S., Vogel, U., Wu, D., Casavant, L., Williams, A., . . . Halappanavar, S. (2012). Exposure of pregnant mice to carbon black by intratracheal instillation: toxicogenomic effects in dams and offspring. Mutat Res, 745(1-2), 73-83. doi:10.1016/j.mrgentox.2011.09.018.
25. McCarrick, S., Malmborg, V., Gren, L., Danielsen, P. H., Tuner, M., Palmberg, L., . . . Gliga, A. R. (2025). Pulmonary exposure to renewable diesel exhaust particles alters protein expression and toxicity profiles in bronchoalveolar lavage fluid and plasma of mice. Arch Toxicol, 99(2), 797-814. doi:10.1007/s00204-024-03915-y.
26. Rahman, L., Wu, D., Johnston, M., William, A., & Halappanavar, S. (2017). Toxicogenomics analysis of mouse lung responses following exposure to titanium dioxide nanomaterials reveal their disease potential at high doses. Mutagenesis, 32(1), 59-76. doi:10.1093/mutage/gew048
27. Rodel, A. P. P., Carvalho, J. A. M., Pereira, K. N., Neves, Y. S. D., Teixeira, C. S., & Moresco, R. N. (2023). Reference Values for Blood Cell Count Indexes Associated with Systemic Inflammation in a Healthy Adult Population. Clin Lab, 69(5). doi:10.7754/Clin.Lab.2022.221037
28. Rydman, E. M., Ilves, M., Koivisto, A. J., Kinaret, P. A., Fortino, V., Savinko, T. S., . . . Alenius, H. (2014). Inhalation of rod-like carbon nanotubes causes unconventional allergic airway inflammation. Part Fibre Toxicol, 11, 48. doi:10.1186/s12989-014-0048-2
29. Saarimaki, L. A., Danielsen, P. H., Knudsen, K. B., Poulsen, S. S., Halappanavar, S., Wolff, H., . . . Vogel, U. (2025). Comparison of Lung Inflammatory and Transcriptional Responses in Mice and Rats Following Pulmonary Exposure to a Fiber Paradigm-Compatible and Non-Compatible MWCNT. Nanomaterials (Basel), 15(17). doi:10.3390/nano15171364.
30. Solorio-Rodriguez, S. A., Williams, A., Poulsen, S. S., Knudsen, K. B., Jensen, K. A., Clausen, P. A., . . . Halappanavar, S. (2023). Single-Walled vs. Multi-Walled Carbon Nanotubes: Influence of Physico-Chemical Properties on Toxicogenomics Responses in Mouse Lungs. Nanomaterials (Basel), 13(6). doi:10.3390/nano13061059
31.Voss, C., Han, L., Ansari, M., Strunz, M., Haefner, V., Angelidis, I., . . . Stoeger, T. (2025). Toward a ToxAtlas of Carbon-Based Nanomaterials: Single-Cell RNA Sequencing Reveals Initiating Cell Circuits in Pulmonary Inflammation. ACS Nano, 19(45), 39139-39156. doi:10.1021/acsnano.5c12054